MNXR160909: Phospholipase A2 (18:1(9Z)/20:4(5Z,8Z,11Z,14Z)) (phosphatidylcholine)

Reaction: 1-18:1(9Z)-2-lysophosphatidylcholine (MNXM1091652) + (5Z,8Z,11Z,14Z)-eicosatetraenoate (MNXM1107770) = Phosphatidylcholine(18:1(9Z)/20:4(5Z,8Z,11Z,14Z)) (MNXM1093772) + H2O (WATER)
Not balanced or not checked.

The same reaction in each source database:
- BiGG PLA2PC_OLE_ARA_c (Phospholipase A2 (18:1(9Z)/20:4(5Z,8Z,11Z,14Z)) (phosphatidylcholine)): H+ + Arachidonic acid + 1-18:1(9Z)-2-lysophosphatidylcholine = H2O H2O + Phosphatidylcholine(18:1(9Z)/20:4(5Z,8Z,11Z,14Z))
